An enzyme

Reaction
  Exonucleolytic cleavage in the 5'- to 3'-direction to yield nucleoside 5'-phosphates

The enzyme described above: exodeoxyribonuclease (lambda-induced)
EC 3.1.11.3
Class: Hydrolases > Acting on ester bonds > Exodeoxyribonucleases producing 5'-phosphomonoesters
Also called: lambda exonuclease; phage lambda-induced exonuclease; Escherichia coli exonuclease IV; E. coli exonuclease IV; exodeoxyribonuclease IV; exonuclease IV

Comment
  Preference for double-stranded DNA. Does not attack single-strand breaks.

Orthologs
  Autographiviridae exonuclease (gp6, K21526)
  Enterobacteriaceae phage exonuclease (exo, K01143)
  Demerecviridae flap endonuclease (D15, K27376)

History
  EC 3.1.11.3 created 1972 as EC 3.1.4.28, transferred 1978 to EC 3.1.11.3

References
  Lindahl T et al. Deoxyribonuclease IV: a new exonuclease from mammalian tissues. Proc Natl Acad Sci U S A 62:597-603 (1969) PMID:5256235
  Little JW. An exonuclease induced by bacteriophage lambda. II. Nature of the enzymatic reaction. J Biol Chem 242:679-86 (1967) PMID:6017737
